Organism: Homo sapiens

Ligands in cell-cell communication lists:
EFNA1 (Ephrin-A1): listed by Baccin 2019 (via LIANA), CellCall (via LIANA), CellTalkDB, Cellinker (via LIANA), ConnectomeDB2025, EMBRACE (via LIANA), LIANA consensus, LRdb, NicheNet v1, NicheNet v2, OmniPath ligrecextra, Ramilowski 2015, Raredon 2019, connectomeDB2020, iTALK; plasma membrane ligand; inferred from the human pair; literature supported; stimulation; Ephrins; PMID 11114742, 9330863, 8755474, 22568954, 9576626, 23331499
EFNA2 (Ephrin-A2): listed by Baccin 2019 (via LIANA), CellCall (via LIANA), CellTalkDB, Cellinker (via LIANA), ConnectomeDB2025, EMBRACE (via LIANA), HPMR (via LIANA), LIANA consensus, LRdb, NicheNet v1, NicheNet v2, OmniPath ligrecextra, Ramilowski 2015, connectomeDB2020, iTALK; plasma membrane ligand; inferred from the human pair; literature supported; stimulation; PMID 11114742, 9330863, 22568954, 9576626, 10072375, 23331499
EFNA3 (Ephrin-A3): listed by Baccin 2019 (via LIANA), CellCall (via LIANA), CellTalkDB, Cellinker (via LIANA), ConnectomeDB2025, EMBRACE (via LIANA), LIANA consensus, LRdb, NicheNet v1, NicheNet v2, OmniPath ligrecextra, Ramilowski 2015, connectomeDB2020, iTALK; plasma membrane ligand; inferred from the human pair; literature supported; stimulation; PMID 11114742, 9330863, 22568954, 9576626, 23331499
EFNA4 (Ephrin-A4): listed by Baccin 2019 (via LIANA), CellCall (via LIANA), CellTalkDB, Cellinker (via LIANA), ConnectomeDB2025, EMBRACE (via LIANA), LIANA consensus, LRdb, NicheNet v1, NicheNet v2, OmniPath ligrecextra, Ramilowski 2015, connectomeDB2020, iTALK; plasma membrane ligand; inferred from the human pair; literature supported; stimulation; PMID 11114742, 9330863, 10607706, 22568954, 8755474, 9576626, 23331499
EFNA5 (Ephrin-A5): listed by Baccin 2019 (via LIANA), CellCall (via LIANA), CellTalkDB, Cellinker (via LIANA), ConnectomeDB2025, EMBRACE (via LIANA), LIANA consensus, LRdb, NicheNet v1, NicheNet v2, OmniPath ligrecextra, Ramilowski 2015, connectomeDB2020, iTALK; plasma membrane ligand; inferred from the human pair; literature supported; stimulation; PMID 11114742, 9330863, 22568954, 9576626, 23331499
EFNB2 (Ephrin-B2): listed by Baccin 2019 (via LIANA), CellTalkDB, ConnectomeDB2025, EMBRACE (via LIANA), LIANA consensus, LRdb, NicheNet v1, NicheNet v2, OmniPath ligrecextra, Ramilowski 2015, connectomeDB2020, iTALK; plasma membrane ligand; literature supported; predicted; PMID 10648835
EFNB1 (Ephrin-B1): listed by CellTalkDB, EMBRACE (via LIANA), LIANA consensus, LRdb, NicheNet v1, OmniPath ligrecextra, Ramilowski 2015, iTALK; putative; predicted; PMID 32196115
GPHA2 (Glycoprotein hormone alpha-2): listed by CellPhoneDB (via LIANA), CellTalkDB, LIANA consensus, NicheNet v1, NicheNet v2; predicted; PMID 32103204
EFNB3 (Ephrin-B3): listed by NicheNet v1; predicted

Receptor: EPHA6
Protein name: Ephrin type-A receptor 6